RHEA:17053: transaldolase (part 2 of 2)

Enzyme classification: EC 2.2.1.2, transaldolase
Equation: D-sedoheptulose 7-phosphate + D-glyceraldehyde 3-phosphate = D-erythrose 4-phosphate + beta-D-fructose 6-phosphate
Left side:
- D-sedoheptulose 7-phosphate [sedoheptulose 7-phosphate(2−)]: CHEBI:57483; formula C7H13O10P, charge -2; SMILES O=C(CO)[C@@H](O)[C@H](O)[C@H](O)[C@H](O)COP(=O)([O-])[O-]
- D-glyceraldehyde 3-phosphate [D-glyceraldehyde 3-phosphate(2−)]: CHEBI:59776; formula C3H5O6P, charge -2; SMILES O=C[C@H](O)COP(=O)([O-])[O-]
Right side:
- D-erythrose 4-phosphate [D-erythrose 4-phosphate(2−)]: CHEBI:16897; formula C4H7O7P, charge -2; SMILES O=C[C@H](O)[C@H](O)COP(=O)([O-])[O-]
- beta-D-fructose 6-phosphate [β-D-fructofuranose 6-phosphate(2−)]: CHEBI:57634; formula C6H11O9P, charge -2; SMILES O=P([O-])([O-])OC[C@H]1O[C@](O)(CO)[C@@H](O)[C@@H]1O
Reaction SMILES (left to right): O=C(CO)[C@@H](O)[C@H](O)[C@H](O)[C@H](O)COP(=O)([O-])[O-].[H]C(=O)[C@H](O)COP(=O)([O-])[O-]>>[H]C(=O)[C@H](O)[C@H](O)COP(=O)([O-])[O-].O=P([O-])([O-])OC[C@H]1O[C@](O)(CO)[C@@H](O)[C@@H]1O
Status: approved, chemically balanced.
Gene Ontology function: GO:0004801 transaldolase activity
Cross-references: Reactome R-HSA-71334.5; Reactome R-HSA-163764.5; KEGG R01827; EcoCyc TRANSALDOL-RXN; MetaCyc TRANSALDOL-RXN

- Leptospira interrogans serogroup Icterohaemorrhagiae serovar Lai (strain 56601): tal, Transaldolase (Q8F3W3; by sequence model)
- Leptospira interrogans serogroup Icterohaemorrhagiae serovar copenhageni (strain Fiocruz L1-130): tal, Transaldolase (Q72RT8; by sequence model)
- Leptothrix cholodnii (strain ATCC 51168 / LMG 8142 / SP-6) (Leptothrix discophora (strain SP-6)): tal, Transaldolase (B1Y2Y8; by sequence model)
- Listeria innocua serovar 6a (strain ATCC BAA-680 / CLIP 11262): tal2, Transaldolase 2 (P66958; by sequence model); tal1, Transaldolase 1 (Q927A3; by sequence model)
- Listeria monocytogenes serotype 4b (strain F2365): tal1, Transaldolase 1 (Q71W21; by sequence model); tal2, Transaldolase 2 (Q723W2; by sequence model)
- Listeria monocytogenes serovar 1/2a (strain ATCC BAA-679 / EGD-e): tal2, Transaldolase 2 (P66957; by sequence model); tal1, Transaldolase 1 (Q8Y3T8; by sequence model)
- Lysinibacillus sphaericus (strain C3-41): tal, Transaldolase (B1I057; by sequence model)
- Mannheimia succiniciproducens (strain KCTC 0769BP / MBEL55E): tal, Transaldolase (Q65PZ8; by sequence model)
- Maricaulis maris (strain MCS10) (Caulobacter maris): tal, Transaldolase (Q0AQJ7; by sequence model)
- Maridesulfovibrio salexigens (strain ATCC 14822 / DSM 2638 / NCIMB 8403 / VKM B-1763) (Desulfovibrio salexigens): tal, Transaldolase (C6C0W4; by sequence model)
- Marinobacter nauticus (strain ATCC 700491 / DSM 11845 / VT8) (Marinobacter aquaeolei): tal, Transaldolase (A1U1Y1; by sequence model)
- Marinomonas sp. (strain MWYL1): tal, Transaldolase (A6VYA4; by sequence model)
- Mesorhizobium japonicum (strain LMG 29417 / CECT 9101 / MAFF 303099) (Mesorhizobium loti (strain MAFF 303099)): tal, Transaldolase (Q98EV0; by sequence model)
- Methanocaldococcus jannaschii (strain ATCC 43067 / DSM 2661 / JAL-1 / JCM 10045 / NBRC 100440) (Methanococcus jannaschii): tal, Transaldolase (Q58370; by sequence model)
- Methanococcus aeolicus (strain ATCC BAA-1280 / DSM 17508 / OCM 812 / Nankai-3): tal, Transaldolase (A6UTP5; by sequence model)
- Methanococcus maripaludis (strain C5 / ATCC BAA-1333): tal, Transaldolase (A4FWM6; by sequence model)
- Methanococcus maripaludis (strain C6 / ATCC BAA-1332): tal, Transaldolase (A9AA06; by sequence model)
- Methanococcus maripaludis (strain C7 / ATCC BAA-1331): tal, Transaldolase (A6VGP5; by sequence model)
- Methanococcus maripaludis (strain DSM 14266 / JCM 13030 / NBRC 101832 / S2 / LL): tal, Transaldolase (Q6LXP1; by sequence model)
- Methanococcus vannielii (strain ATCC 35089 / DSM 1224 / JCM 13029 / OCM 148 / SB): tal, Transaldolase (A6UPV2; by sequence model)
- Methylibium petroleiphilum (strain ATCC BAA-1232 / LMG 22953 / PM1): tal, Transaldolase (A2SKF9; by sequence model)
- Methylobacillus flagellatus (strain ATCC 51484 / DSM 6875 / VKM B-1610 / KT): tal, Transaldolase (Q1H0R4; by sequence model)
- Methylococcus capsulatus (strain ATCC 33009 / NCIMB 11132 / Bath): tal, Transaldolase (Q602L8; by sequence model)
- Methylomonas aminofaciens: tal, Transaldolase (Q9S0X4; by sequence model)
- Moorella thermoacetica (strain ATCC 39073 / JCM 9320): tal, Transaldolase (Q2RFV4; by sequence model)
- Mycobacterium bovis (strain ATCC BAA-935 / AF2122/97): tal, Transaldolase (P59955; by sequence model)
- Mycobacterium bovis (strain BCG / Pasteur 1173P2): tal, Transaldolase (A1KIN7; by sequence model)
- Mycobacterium bovis (strain BCG / Tokyo 172 / ATCC 35737 / TMC 1019): tal, Transaldolase (C1AN93; by sequence model)
- Mycobacterium leprae (strain Br4923): tal, Transaldolase (B8ZUQ2; by sequence model)
- Mycobacterium leprae (strain TN): tal, Transaldolase (P55193; by sequence model)
- Mycobacterium marinum (strain ATCC BAA-535 / M): tal, Transaldolase (B2HP98; by sequence model)
- Mycobacterium tuberculosis (strain ATCC 25177 / H37Ra): tal, Transaldolase (A5U2F1; by sequence model)
- Mycobacterium tuberculosis (strain ATCC 25618 / H37Rv): tal, Transaldolase (P9WG33; by sequence model)
- Mycobacterium tuberculosis (strain CDC 1551 / Oshkosh): tal, Transaldolase (P9WG32; by sequence model)
- Mycobacterium ulcerans (strain Agy99): tal, Transaldolase (A0PPP5; by sequence model)
- Mycolicibacterium paratuberculosis (strain ATCC BAA-968 / K-10) (Mycobacterium paratuberculosis): tal, Transaldolase (Q741B5; by sequence model)
- Mycolicibacterium smegmatis (strain ATCC 700084 / mc(2)155) (Mycobacterium smegmatis): tal, Transaldolase (A0QWX9; by sequence model)
- Myxococcus xanthus (strain DK1622): tal, Transaldolase (Q1CZW4; by sequence model)
- Natranaerobius thermophilus (strain ATCC BAA-1301 / DSM 18059 / JW/NM-WN-LF): tal, Transaldolase (B2A3J5; by sequence model)
- Neisseria gonorrhoeae (strain ATCC 700825 / FA 1090): tal, Transaldolase (Q5F6E9; by sequence model)
- Neisseria gonorrhoeae (strain NCCP11945): tal, Transaldolase (B4RJ66; by sequence model)
- Neisseria meningitidis serogroup A / serotype 4A (strain DSM 15465 / Z2491): tal, Transaldolase (Q9JSU1; by sequence model)
- Neisseria meningitidis serogroup B (strain ATCC BAA-335 / MC58): tal, Transaldolase (Q9K139; by sequence model)
- Neisseria meningitidis serogroup C (strain 053442): tal, Transaldolase (A9M2N9; by sequence model)
- Neisseria meningitidis serogroup C / serotype 2a (strain ATCC 700532 / DSM 15464 / FAM18): tal, Transaldolase (A1KVT3; by sequence model)
- Nitrosopumilus maritimus (strain SCM1): tal, Transaldolase (A9A413; by sequence model)
- Nostoc punctiforme (strain ATCC 29133 / PCC 73102): tal, Transaldolase (B2J2D9; by sequence model); tal2, Transaldolase 2 (P48983; by sequence model)
- Nostoc sp. (strain PCC 7120 / SAG 25.82 / UTEX 2576): tal2, Transaldolase 2 (P48993; by sequence model); tal, Transaldolase (P58561; by sequence model)
- Novosphingobium aromaticivorans (strain ATCC 700278 / DSM 12444 / CCUG 56034 / CIP 105152 / NBRC 16084 / F199): tal, Transaldolase (Q2G5P7; by sequence model)
- Oceanobacillus iheyensis (strain DSM 14371 / CIP 107618 / JCM 11309 / KCTC 3954 / HTE831): tal, Transaldolase (Q8CX76; by sequence model)
- Opitutus terrae (strain DSM 11246 / JCM 15787 / PB90-1): tal, Transaldolase (B1ZUE6; by sequence model)
- Parabacteroides distasonis (strain ATCC 8503 / DSM 20701 / CIP 104284 / JCM 5825 / NCTC 11152): tal, Transaldolase (A6LG93; by sequence model)
- Paraburkholderia phymatum (strain DSM 17167 / CIP 108236 / LMG 21445 / STM815) (Burkholderia phymatum): tal, Transaldolase (B2JE74; by sequence model)
- Paraburkholderia phytofirmans (strain DSM 17436 / LMG 22146 / PsJN) (Burkholderia phytofirmans): tal, Transaldolase (B2T236; by sequence model)
- Paraburkholderia xenovorans (strain LB400): tal, Transaldolase (Q142S4; by sequence model)
- Paracidovorax citrulli (strain AAC00-1) (Acidovorax citrulli): tal, Transaldolase (A1TKQ3; by sequence model)
- Paracoccus denitrificans (strain Pd 1222): tal, Transaldolase (A1B4Z2; by sequence model)
- Parafrankia sp. (strain EAN1pec): tal, Transaldolase (A8KYS5; by sequence model)
- Parasynechococcus marenigrum (strain WH8102): tal, Transaldolase (Q7U5E8; by sequence model)
- Parvibaculum lavamentivorans (strain DS-1 / DSM 13023 / NCIMB 13966): tal, Transaldolase (A7HT46; by sequence model)
- Pasteurella multocida (strain Pm70): talB, Transaldolase B (Q9CKH9; by sequence model); talA, Transaldolase A (Q9CKL0; by sequence model)
- Pectobacterium atrosepticum (strain SCRI 1043 / ATCC BAA-672) (Erwinia carotovora subsp. atroseptica): tal2, Transaldolase 2 (Q6D0B2; by sequence model); tal1, Transaldolase 1 (Q6D8W0; by sequence model)
- Pelobacter propionicus (strain DSM 2379 / NBRC 103807 / OttBd1): tal, Transaldolase (A1AKQ8; by sequence model)
- Pelodictyon phaeoclathratiforme (strain DSM 5477 / BU-1): tal, Transaldolase (B4SH30; by sequence model)
- Pelotomaculum thermopropionicum (strain DSM 13744 / JCM 10971 / SI): tal, Transaldolase (A5CYD0; by sequence model)
- Persephonella marina (strain DSM 14350 / EX-H1): tal, Transaldolase (C0QPV2; by sequence model)
- Petrotoga mobilis (strain DSM 10674 / SJ95): tal, Transaldolase (A9BHK7; by sequence model)
- Phenylobacterium zucineum (strain HLK1): tal, Transaldolase (B4RB97; by sequence model)
- Phocaeicola vulgatus (strain ATCC 8482 / DSM 1447 / JCM 5826 / CCUG 4940 / NBRC 14291 / NCTC 11154) (Bacteroides vulgatus): tal, Transaldolase (A6L5J5; by sequence model)
- Photobacterium profundum (strain SS9): tal, Transaldolase (Q6LLF0; by sequence model)
- Photorhabdus laumondii subsp. laumondii (strain DSM 15139 / CIP 105565 / TT01) (Photorhabdus luminescens subsp. laumondii): tal, Transaldolase (Q7N8Z1; by sequence model)
- Picrophilus torridus (strain ATCC 700027 / DSM 9790 / JCM 10055 / NBRC 100828 / KAW 2/3): tal, Transaldolase (Q6L178; by sequence model)
- Polaromonas naphthalenivorans (strain CJ2): tal, Transaldolase (A1VJZ5; by sequence model)
- Polaromonas sp. (strain JS666 / ATCC BAA-500): tal, Transaldolase (Q12FI4; by sequence model)
- Porphyromonas gingivalis (strain ATCC 33277 / DSM 20709 / CIP 103683 / JCM 12257 / NCTC 11834 / 2561): tal, Transaldolase (B2RHK7; by sequence model)
- Porphyromonas gingivalis (strain ATCC BAA-308 / W83): tal, Transaldolase (Q7MXG0; by sequence model)
- Prochlorococcus marinus (strain MIT 9211): tal, Transaldolase (A9BEE2; by sequence model)
- Prochlorococcus marinus (strain MIT 9301): tal, Transaldolase (A3PBP3; by sequence model)
- Prochlorococcus marinus (strain MIT 9312): tal, Transaldolase (Q31C15; by sequence model)
- Prochlorococcus marinus (strain MIT 9313): tal, Transaldolase (Q7V6B8; by sequence model)
- Prochlorococcus marinus (strain MIT 9515): tal, Transaldolase (A2BVI1; by sequence model)
- Prochlorococcus marinus (strain NATL1A): tal, Transaldolase (A2C0X8; by sequence model)
- Prochlorococcus marinus (strain NATL2A): tal, Transaldolase (Q46GQ7; by sequence model)
- Prochlorococcus marinus (strain SARG / CCMP1375 / SS120): tal, Transaldolase (Q7VD64; by sequence model)
- Prochlorococcus marinus subsp. pastoris (strain CCMP1986 / NIES-2087 / MED4): tal, Transaldolase (Q7V2G1; by sequence model)
- Prosthecochloris aestuarii (strain DSM 271 / SK 413): tal, Transaldolase (B4S6D0; by sequence model)
- Proteus mirabilis (strain HI4320): tal, Transaldolase (B4F2V2; by sequence model)
- Protochlamydia amoebophila (strain UWE25): tal, Transaldolase (Q6MAI4; by sequence model)
- Pseudarthrobacter chlorophenolicus (strain ATCC 700700 / DSM 12829 / CIP 107037 / JCM 12360 / KCTC 9906 / NCIMB 13794 / A6) (Arthrobacter chlorophenolicus): tal, Transaldolase (B8H7N3; by sequence model)
- Pseudoalteromonas atlantica (strain T6c / ATCC BAA-1087): tal, Transaldolase (Q15PR4; by sequence model)
- Pseudomonas aeruginosa (strain ATCC 15692 / DSM 22644 / CIP 104116 / JCM 14847 / LMG 12228 / 1C / PRS 101 / PAO1): tal, Transaldolase (Q9I047; by sequence model)
- Pseudomonas aeruginosa (strain LESB58): tal, Transaldolase (B7UWP0; by sequence model)
- Pseudomonas aeruginosa (strain UCBPP-PA14): tal, Transaldolase (Q02NV3; by sequence model)
- Pseudomonas entomophila (strain DSM 28517 / CCUG 61470 / CECT 7985 / L48): tal, Transaldolase (Q1I7G7; by sequence model)
- Pseudomonas fluorescens (strain ATCC BAA-477 / NRRL B-23932 / Pf-5): tal, Transaldolase (Q4KF90; by sequence model)
- Pseudomonas fluorescens (strain Pf0-1): tal, Transaldolase (Q3K9H0; by sequence model)
- Pseudomonas paraeruginosa (strain DSM 24068 / PA7) (Pseudomonas aeruginosa (strain PA7)): tal, Transaldolase (A6V3U3; by sequence model)
- Pseudomonas putida (strain ATCC 47054 / DSM 6125 / CFBP 8728 / NCIMB 11950 / KT2440): tal, Transaldolase (Q88KX1; by sequence model)
- Pseudomonas putida (strain GB-1): tal, Transaldolase (B0KHA7; by sequence model)
- Pseudomonas putida (strain W619): tal, Transaldolase (B1J623; by sequence model)
- Pseudomonas savastanoi pv. phaseolicola (strain 1448A / Race 6) (Pseudomonas syringae pv. phaseolicola (strain 1448A / Race 6)): tal, Transaldolase (Q48KH5; by sequence model)
- Pseudomonas syringae pv. syringae (strain B728a): tal, Transaldolase (Q4ZV64; by sequence model)
- Pseudomonas syringae pv. tomato (strain ATCC BAA-871 / DC3000): tal, Transaldolase (Q884H4; by sequence model)
- Pseudothermotoga lettingae (strain ATCC BAA-301 / DSM 14385 / NBRC 107922 / TMO) (Thermotoga lettingae): tal, Transaldolase (A8F6A5; by sequence model)
- Ralstonia nicotianae (strain ATCC BAA-1114 / GMI1000) (Ralstonia solanacearum): tal, Transaldolase (Q8Y014; by sequence model)
- Ralstonia pickettii (strain 12J): tal, Transaldolase (B2U9W5; by sequence model)
- Rattus norvegicus (Rat): Taldo1, Transaldolase (Q9EQS0; physiological direction left-to-right and right-to-left; by similarity)
- Renibacterium salmoninarum (strain ATCC 33209 / DSM 20767 / JCM 11484 / NBRC 15589 / NCIMB 2235): tal, Transaldolase (A9WT40; by sequence model)
- Rhizobium etli (strain ATCC 51251 / DSM 11541 / JCM 21823 / NBRC 15573 / CFN 42): tal, Transaldolase (Q2K414; by sequence model)
- Rhizobium etli (strain CIAT 652): tal, Transaldolase (B3Q0T5; by sequence model)
- Rhizobium leguminosarum bv. trifolii (strain WSM2304): tal, Transaldolase (B5ZQY2; by sequence model)
- Rhizobium meliloti (strain 1021) (Ensifer meliloti) (Sinorhizobium meliloti): tal, Transaldolase (Q92LK3; by sequence model)
- Rhizobium rhizogenes (strain K84 / ATCC BAA-868) (Agrobacterium radiobacter): tal, Transaldolase (B9JAX6; by sequence model)
- Rhizorhabdus wittichii (strain DSM 6014 / CCUG 31198 / JCM 15750 / NBRC 105917 / EY 4224 / RW1) (Sphingomonas wittichii): tal, Transaldolase (A5V2S4; by sequence model)
- Rhodospirillum centenum (strain ATCC 51521 / SW): tal, Transaldolase (B6IPE0; by sequence model)
- Rhodospirillum rubrum (strain ATCC 11170 / ATH 1.1.1 / DSM 467 / LMG 4362 / NCIMB 8255 / S1): tal, Transaldolase (Q2RUN7; by sequence model)
- Roseiflexus castenholzii (strain DSM 13941 / HLO8): tal, Transaldolase (A7NGG1; by sequence model)
- Roseiflexus sp. (strain RS-1): tal, Transaldolase (A5V243; by sequence model)
- Roseobacter denitrificans (strain ATCC 33942 / OCh 114) (Erythrobacter sp. (strain OCh 114)) (Roseobacter denitrificans): tal, Transaldolase (Q168B1; by sequence model)
- Ruegeria pomeroyi (strain ATCC 700808 / DSM 15171 / DSS-3) (Silicibacter pomeroyi): tal, Transaldolase (Q5LNS5; by sequence model)
- Ruegeria sp. (strain TM1040) (Silicibacter sp.): tal, Transaldolase (Q1GE05; by sequence model)
- Saccharopolyspora erythraea (strain ATCC 11635 / DSM 40517 / JCM 4748 / NBRC 13426 / NCIMB 8594 / NRRL 2338): tal, Transaldolase (A4FBP0; by sequence model)
- Salmonella choleraesuis (strain SC-B67): tal2, Transaldolase 2 (Q57LN7; by sequence model); tal1, Transaldolase 1 (Q57TP8; by sequence model)
- Salmonella paratyphi A (strain ATCC 9150 / SARB42): tal2, Transaldolase 2 (Q5PCU4; by sequence model); tal1, Transaldolase 1 (Q5PDM6; by sequence model)
- Salmonella typhi: talB, Transaldolase B (P66956; by sequence model); talA, Transaldolase A (Q8Z4T0; by sequence model)
- Salmonella typhimurium (strain LT2 / SGSC1412 / ATCC 700720): talB, Transaldolase B (P66955; by sequence model); talA, Transaldolase A (Q8ZN83; by sequence model)
- Schizosaccharomyces pombe (strain 972 / ATCC 24843) (Fission yeast): tal1, Transaldolase (O42700; by similarity)
- Shewanella amazonensis (strain ATCC BAA-1098 / SB2B): tal, Transaldolase (A1S414; by sequence model)
- Shewanella baltica (strain OS155 / ATCC BAA-1091): tal, Transaldolase (A3D1F5; by sequence model)
- Shewanella baltica (strain OS185): tal, Transaldolase (A6WKC4; by sequence model)
- Shewanella baltica (strain OS195): tal, Transaldolase (A9L4T6; by sequence model)
- Shewanella baltica (strain OS223): tal, Transaldolase (B8EFD7; by sequence model)
- Shewanella denitrificans (strain OS217 / ATCC BAA-1090 / DSM 15013): tal, Transaldolase (Q12KL3; by sequence model)
- Shewanella frigidimarina (strain NCIMB 400): tal, Transaldolase (Q07Z25; by sequence model)
- Shewanella halifaxensis (strain HAW-EB4): tal, Transaldolase (B0TJA0; by sequence model)
- Shewanella loihica (strain ATCC BAA-1088 / PV-4): tal, Transaldolase (A3QBW2; by sequence model)
- Shewanella oneidensis (strain ATCC 700550 / JCM 31522 / CIP 106686 / LMG 19005 / NCIMB 14063 / MR-1): tal, Transaldolase (Q8EBH2; by sequence model)
- Shewanella pealeana (strain ATCC 700345 / ANG-SQ1): tal, Transaldolase (A8H1G4; by sequence model)
- Shewanella piezotolerans (strain WP3 / JCM 13877): tal, Transaldolase (B8CSD3; by sequence model)
- Shewanella putrefaciens (strain CN-32 / ATCC BAA-453): tal, Transaldolase (A4Y494; by sequence model)
- Shewanella sediminis (strain HAW-EB3): tal, Transaldolase (A8FSH3; by sequence model)
- Shewanella sp. (strain ANA-3): tal, Transaldolase (A0L002; by sequence model)
- Shewanella sp. (strain MR-4): tal, Transaldolase (Q0HFX9; by sequence model)
- Shewanella sp. (strain MR-7): tal, Transaldolase (Q0HS72; by sequence model)
- Shewanella sp. (strain W3-18-1): tal, Transaldolase (A1RMN6; by sequence model)
- Shewanella woodyi (strain ATCC 51908 / MS32): tal, Transaldolase (B1KIS4; by sequence model)
- Shigella boydii serotype 4 (strain Sb227): tal, Transaldolase (Q326L3; by sequence model)
- Shigella dysenteriae serotype 1 (strain Sd197): tal, Transaldolase (Q32KB0; by sequence model)
- Shigella flexneri: talB, Transaldolase B (P0A872; by sequence model); talA, Transaldolase A (Q83QM8; by sequence model)
- Shigella sonnei (strain Ss046): tal2, Transaldolase 2 (Q3YZ89; by sequence model); tal1, Transaldolase 1 (Q3Z606; by sequence model)
- Shouchella clausii (strain KSM-K16) (Alkalihalobacillus clausii): tal, Transaldolase (Q5WB47; by sequence model)
- Sinorhizobium fredii (strain NBRC 101917 / NGR234): tal, Transaldolase (C3M9S7; by sequence model)
- Sinorhizobium medicae (strain WSM419) (Ensifer medicae): tal, Transaldolase (A6UDM7; by sequence model)
- Sodalis glossinidius (strain morsitans): tal, Transaldolase (Q2NS86; by sequence model)
- Sorangium cellulosum (strain So ce56) (Polyangium cellulosum (strain So ce56)): tal, Transaldolase (A9GI16; by sequence model)
- Sphingopyxis alaskensis (strain DSM 13593 / LMG 18877 / RB2256) (Sphingomonas alaskensis): tal, Transaldolase (Q1GS53; by sequence model)
- Streptococcus agalactiae serotype III (strain NEM316): tal, Transaldolase (Q8E3B1; by sequence model)
- Streptococcus agalactiae serotype V (strain ATCC BAA-611 / 2603 V/R): tal, Transaldolase (Q8DXP1; by sequence model)
- Streptococcus equi subsp. equi (strain 4047): tal, Transaldolase (C0M7L5; by sequence model)
- Streptococcus equi subsp. zooepidemicus (strain H70): tal, Transaldolase (C0MGU8; by sequence model)
- Streptococcus equi subsp. zooepidemicus (strain MGCS10565): tal, Transaldolase (B4U4L6; by sequence model)
- Streptococcus pyogenes serotype M1: tal, Transaldolase (P66959; by sequence model)
- Streptococcus pyogenes serotype M12 (strain MGAS2096): tal, Transaldolase (Q1JAF7; by sequence model)
- Streptococcus pyogenes serotype M12 (strain MGAS9429): tal, Transaldolase (Q1JKK8; by sequence model)
- Streptococcus pyogenes serotype M18 (strain MGAS8232): tal, Transaldolase (P66961; by sequence model)
- Streptococcus pyogenes serotype M2 (strain MGAS10270): tal, Transaldolase (Q1JFK0; by sequence model)
- Streptococcus pyogenes serotype M28 (strain MGAS6180): tal, Transaldolase (Q48RY1; by sequence model)
- Streptococcus pyogenes serotype M3 (strain ATCC BAA-595 / MGAS315): tal, Transaldolase (P0DG12; by sequence model)
- Streptococcus pyogenes serotype M3 (strain SSI-1): tal, Transaldolase (P0DG13; by sequence model)
- Streptococcus pyogenes serotype M4 (strain MGAS10750): tal, Transaldolase (Q1J5E9; by sequence model)
- Streptococcus pyogenes serotype M49 (strain NZ131): tal, Transaldolase (B5XMM1; by sequence model)
- Streptococcus pyogenes serotype M5 (strain Manfredo): tal, Transaldolase (A2RD32; by sequence model)
- Streptococcus pyogenes serotype M6 (strain ATCC BAA-946 / MGAS10394): tal, Transaldolase (Q5XAK4; by sequence model)
- Streptomyces avermitilis (strain ATCC 31267 / DSM 46492 / JCM 5070 / NBRC 14893 / NCIMB 12804 / NRRL 8165 / MA-4680): tal2, Transaldolase 2 (Q829U5; by sequence model); tal1, Transaldolase 1 (Q82M93; by sequence model)
- Streptomyces coelicolor (strain ATCC BAA-471 / A3(2) / M145): tal1, Transaldolase 1 (O88018; by sequence model); tal2, Transaldolase 2 (Q9XAC0; by sequence model)
- Stutzerimonas stutzeri (strain A1501) (Pseudomonas stutzeri): tal, Transaldolase (A4VK43; by sequence model)
- Sulfurihydrogenibium sp. (strain YO3AOP1): tal, Transaldolase (B2V7E1; by sequence model)
- Sus scrofa (Pig): TALDO1, Transaldolase (Q29593; physiological direction left-to-right and right-to-left; by similarity)
- Symbiobacterium thermophilum (strain DSM 24528 / JCM 14929 / IAM 14863 / T): tal, Transaldolase (Q67TE2; by sequence model)
- Synechococcus sp. (strain ATCC 27144 / PCC 6301 / SAUG 1402/1) (Anacystis nidulans): tal, Transaldolase (Q5N127; by sequence model)
- Synechocystis sp. (strain ATCC 27184 / PCC 6803 / Kazusa): tal, Transaldolase (P72797; by sequence model)
- Syntrophobacter fumaroxidans (strain DSM 10017 / MPOB): tal, Transaldolase (A0LEA2; by sequence model)
- Syntrophomonas wolfei subsp. wolfei (strain DSM 2245B / Goettingen): tal, Transaldolase (Q0AUA5; by sequence model)
- Syntrophotalea carbinolica (strain DSM 2380 / NBRC 103641 / GraBd1) (Pelobacter carbinolicus): tal, Transaldolase (Q3A7Y3; by sequence model)
- Teredinibacter turnerae (strain ATCC 39867 / T7901): tal, Transaldolase (C5BLR8; by sequence model)
- Thermoanaerobacter sp. (strain X514): tal, Transaldolase (B0K6D2; by sequence model)
- Thermobifida fusca (strain YX): tal, Transaldolase (Q47ND3; by sequence model)
- Thermodesulfovibrio yellowstonii (strain ATCC 51303 / DSM 11347 / YP87): tal, Transaldolase (B5YHV2; by sequence model)
- Thermoplasma acidophilum (strain ATCC 25905 / DSM 1728 / JCM 9062 / NBRC 15155 / AMRC-C165): tal, Transaldolase (Q9HKI3; by sequence model)
- Thermoplasma volcanium (strain ATCC 51530 / DSM 4299 / JCM 9571 / NBRC 15438 / GSS1): tal, Transaldolase (Q97AZ4; by sequence model)
- Thermosipho africanus (strain TCF52B): tal, Transaldolase (B7IE29; by sequence model)
- Thermosipho melanesiensis (strain DSM 12029 / CIP 104789 / BI429): tal, Transaldolase (A6LNG2; by sequence model)
- Thermosynechococcus vestitus (strain NIES-2133 / IAM M-273 / BP-1): tal, Transaldolase (Q8DLL7; by sequence model)
- Thermotoga petrophila (strain ATCC BAA-488 / DSM 13995 / JCM 10881 / RKU-1): tal, Transaldolase (A5IKB4; by sequence model)
- Thermotoga sp. (strain RQ2): tal, Transaldolase (B1L9J1; by sequence model)
- Thermus thermophilus (strain ATCC 27634 / DSM 579 / HB8): tal, Transaldolase (Q5SJE8; by sequence model)
- Thermus thermophilus (strain ATCC BAA-163 / DSM 7039 / HB27): tal, Transaldolase (Q72JR7; by sequence model)
- Thioalkalivibrio sulfidiphilus (strain HL-EbGR7): tal, Transaldolase (B8GMX9; by sequence model)
- Thiobacillus denitrificans (strain ATCC 25259 / T1): tal, Transaldolase (Q3SL03; by sequence model)
- Trichlorobacter lovleyi (strain ATCC BAA-1151 / DSM 17278 / SZ) (Geobacter lovleyi): tal, Transaldolase (B3E1K9; by sequence model)
- Trichodesmium erythraeum (strain IMS101): tal, Transaldolase (Q118F4; by sequence model)
- Trichormus variabilis (strain ATCC 29413 / PCC 7937) (Anabaena variabilis): tal, Transaldolase (P51778; by sequence model)
- Variovorax paradoxus (strain S110): tal, Transaldolase (C5CPN2; by sequence model)
- Verminephrobacter eiseniae (strain EF01-2): tal, Transaldolase (A1WIS6; by sequence model)
- Vibrio campbellii (strain ATCC BAA-1116): tal, Transaldolase (A7N1Z7; by sequence model)
- Vibrio cholerae serotype O1 (strain ATCC 39315 / El Tor Inaba N16961): tal, Transaldolase (Q9KLW8; by sequence model)
- Vibrio cholerae serotype O1 (strain ATCC 39541 / Classical Ogawa 395 / O395): tal, Transaldolase (A5F028; by sequence model)
- Vibrio cholerae serotype O1 (strain M66-2): tal, Transaldolase (C3LVN8; by sequence model)
- Vibrio parahaemolyticus serotype O3:K6 (strain RIMD 2210633): tal, Transaldolase (Q87GY5; by sequence model)
- Vibrio vulnificus (strain CMCP6): tal, Transaldolase (Q8D6H9; by sequence model)
- Vibrio vulnificus (strain YJ016): tal, Transaldolase (Q7MDD5; by sequence model)
- Wigglesworthia glossinidia brevipalpis: tal, Transaldolase (Q8D1X3; by sequence model)
- Williopsis jadinii (Torula yeast) (Cyberlindnera jadinii): Transaldolase-1 (P17440; by sequence model); Transaldolase-3 (P17441; by sequence model)
- Xanthomonas campestris pv. campestris (strain 8004): tal, Transaldolase (Q4UR79; by sequence model)
- Xanthomonas campestris pv. campestris (strain ATCC 33913 / DSM 3586 / NCPPB 528 / LMG 568 / P 25): tal, Transaldolase (Q8PCA4; by sequence model)
- Xanthomonas campestris pv. campestris (strain B100): tal, Transaldolase (B0RUE4; by sequence model)
- Xanthomonas citri pv. citri (strain 306): tal, Transaldolase (Q8PNY6; by sequence model)
- Xanthomonas euvesicatoria pv. vesicatoria (strain 85-10) (Xanthomonas campestris pv. vesicatoria): tal, Transaldolase (Q3BX43; by sequence model)
- Xanthomonas oryzae pv. oryzae (strain KACC10331 / KXO85): tal, Transaldolase (Q5GWL8; by sequence model)
- Xanthomonas oryzae pv. oryzae (strain MAFF 311018): tal, Transaldolase (Q2NZS1; by sequence model)
- Xanthomonas oryzae pv. oryzae (strain PXO99A): tal, Transaldolase (B2SQJ4; by sequence model)
- Yersinia enterocolitica serotype O:8 / biotype 1B (strain NCTC 13174 / 8081): tal, Transaldolase (A1JJD0; by sequence model)
- Yersinia pestis: tal, Transaldolase (Q8ZIN2; by sequence model)
- Yersinia pestis bv. Antiqua (strain Angola): tal, Transaldolase (A9R021; by sequence model)
- Yersinia pseudotuberculosis serotype I (strain IP32953): tal, Transaldolase (Q66ET5; by sequence model)
- Yersinia pseudotuberculosis serotype IB (strain PB1/+): tal, Transaldolase (B2K3L5; by sequence model)
- Yersinia pseudotuberculosis serotype O:1b (strain IP 31758): tal, Transaldolase (A7FME9; by sequence model)
- Yersinia pseudotuberculosis serotype O:3 (strain YPIII): tal, Transaldolase (B1JL09; by sequence model)

Literature: PMID:7592346, PMID:15810435
